Curated chemical-gene interactions, Comparative Toxicogenomics Database
Organism: Channa punctata

The compound results in decreased activity of protein:
- ACHE (PMID 1586462)

Compound: Carbaryl (MeSH D012721)
